Candidate Homo sapiens genes, from OCR of the figure and alias matching: SHH, TGFB1, SMO, PTCH1, APC, RHOA, DAB2, CTNNB1, CAT, LEF1, TF, CYP11B2

Caption: A. An increased expression of Dab2 was found in zona glomerulosa (ZG) and APA; whether it is due to reduced destruction of the Dab2/clathrin complex is unknown. Possible pathways by which Dab2 regulates CYP11B2 expression are indicated with dotted lines: a) direct triggering of CYP11B2 transcription; b) activation of TGFβ1 receptor/Smad-mediated pathways; c) activation of Wnt/β catenin pathway. B and C. The canonical (left) and non-canonical Wnt signaling pathways (right) are triggered by the binding of Wnt to the Frizzled serpentine receptor Fzd. In the canonical pathway the complex Wnt/Fzd binds the co-receptor LRP5/6 and, after recruiting the dishevelled protein Dsh, induces disassembling of the β-catenin complex formed by axin, Gsk3, APC and Ck1. This causes translocation of β-catenin to the nucleus, where it binds to the TCF/LEF1 proteins and triggers transcription of genes involved in growth and cell fate. In the APA this pathway favours CYP11B2 expression, directly via the nuclear receptors NURR1 and NURR7, or indirectly by enhancing the expression of AT1 receptors and the conversion of progesterone into 11β deoxycorticosterone via CYP21. In the non-canonical, Wnt, after binding to Fzd and recruiting Dsh, activates Rho associated kinase pathway and/or phosphokinase C (PKC), thereby regulating cytoskeleton and Ca2+ release from intracellular stores. Involvement of the non-canonical Wnt was suggested, but not demonstrated, in APA. D. The SHH glycoprotein binds the 12-transmembrane protein patched 1 (PTCH1) that, in turn, inhibits the smoothened receptor (SMO) leading to activation of GLI, and downstream of genes involved in cell growth and differentiation. SHH is barely detectable in the normal ZG, but markedly, albeit heterogeneously, expressed in APAs. E. Ang II, after binding to AT1R receptor, activates a variety of intracellular signalling pathways, including phospholipase C (PLC) via G protein subunit q/11 (Gq/11), protein kinase C (PKC), calcium/calmodulin-dependent kinases (CaMK), mitogen-activated protein kinase kinase (MEK) and extracellular signal-regulated kinase 1 and 2 (ERK1/2), Janus kinase (JAK)/signal transduction and activators of transcription (STAT), which lead to phosphorylation of transcription factors (TF) and transcription of genes involved in steroidogenesis and cell growth.
Paper: A Review of Markers of Zona Glomerulosa and Aldosterone-Producing Adenoma Cells. Teresa M. Seccia, et al. Hypertension. ;70(5):867-874. PMC5659737, F1
Pathway figure: Review of Markers of Zona Glomerulosa and Aldosterone-Producing Adenoma Cells
